Regulated entity: A10/b1 integrin
Type: complex
Organism: Homo sapiens
Identifier: SIGNOR-C167
Members: ITGA10, ITGB1

Curated causal relations that act on it:
- ECM (stimulus) up-regulates A10/b1 integrin (complex).
  Evidence (PMID 30889378; Homo sapiens): Upon binding to the extracellular matrix (ECM), the integrins organize the cytoskeleton and activate intracellular signaling, regulating complex cellular behaviors, including survival, proliferation, migration, and various cell fate transitions
- COL2A1 (Collagen alpha-1(II) chain) up-regulates the activity of A10/b1 integrin (complex) by binding.
  Evidence (PMID 25169886; Homo sapiens, chondrocyte): Isolation, cloning, and sequence analysis of the integrin subunit alpha10, a beta1-associated collagen binding integrin expressed on chondrocytes.
- COL2A1 (Collagen alpha-1(II) chain) up-regulates A10/b1 integrin (complex) by binding.
  Evidence (PMID 9685391; Homo sapiens): We have isolated a novel collagen type ii binding integrin, a10b1,
- Kindlin (protein family: FERMT3, FERMT2, FERMT1) up-regulates the activity of A10/b1 integrin (complex) by binding.
  Evidence (PMID 29544897; Homo sapiens): Kindlins bind with β-integrin cytoplasmic tails and execute broad biological functions including directed cell migration, proliferation, differentiation and survival.
- TLN1 (Talin-1) up-regulates the activity of A10/b1 integrin (complex) by binding.
  Evidence (PMID 19118207; Mus musculus, blood platelet): Over the past 10 years, the binding of talin to the cytoplasmic tail of integrin-β subunits has been established to have a key role in integrin activation. Binding of the phosphotyrosinebinding (PTB)-domain-like subdomain of the protein 4.1, ezrin, radixin, moesin (FERM) domain of talin to the conserved WxxxNP(I/L)Y motif of the β-integrin tail permits additional weaker interactions between talin and the membrane-proximal region of the tail that trigger integrin activation, probably through the disruption of inhibitory interactions between α- and β-subunit cytoplasmic tails.
- DOK1 (Docking protein 1) down-regulates the activity of A10/b1 integrin (complex) by binding.
  Evidence (PMID 19118207; Homo sapiens): Integrins also bind to many PTBdomain-containing proteins (Calderwood et al., 2003) – including Dok1 and integrincytoplasmic-domain-associated protein 1 (ICAP1) – and these can compete with talin for binding to integrin and so can impair activation
- ITGB1BP1 (Integrin beta-1-binding protein 1) down-regulates the activity of A10/b1 integrin (complex) by binding.
  Evidence (PMID 19118207; Homo sapiens): Integrins also bind to many PTBdomain-containing proteins (Calderwood et al., 2003) – including Dok1 and integrincytoplasmic-domain-associated protein 1 (ICAP1) – and these can compete with talin for binding to integrin and so can impair activation
- ITGA10 (Integrin alpha-10) is a component of A10/b1 integrin (complex).
  Evidence (PMID 16988024): Integrins are one of the major families of cell adhesion receptors (Humphries, 2000; Hynes, 2002). All integrins are non-covalently-linked, heterodimeric molecules containing an α and a β subunit. Both subunits are type I transmembrane proteins, containing large extracellular domains and mostly short cytoplasmic domains (Springer and Wang, 2004; Arnaout et al., 2005). Mammalian genomes contain 18 α subunit and 8 β subunit genes, and to date 24 different α,β combinations have been identified at the protein level. Although some subunits only appear in a single heterodimer, twelve integrins contain the β1 subunit, and five contain αV.
- ITGB1 (Integrin beta-1) is a component of A10/b1 integrin (complex).
  Evidence (PMID 16988024): Integrins are one of the major families of cell adhesion receptors (Humphries, 2000; Hynes, 2002). All integrins are non-covalently-linked, heterodimeric molecules containing an α and a β subunit. Both subunits are type I transmembrane proteins, containing large extracellular domains and mostly short cytoplasmic domains (Springer and Wang, 2004; Arnaout et al., 2005). Mammalian genomes contain 18 α subunit and 8 β subunit genes, and to date 24 different α,β combinations have been identified at the protein level. Although some subunits only appear in a single heterodimer, twelve integrins contain the β1 subunit, and five contain αV.